L 709049
Mus musculus, Comparative Toxicogenomics Database, MeSH C096429

L 709049 analog results in decreased activity of protein:
- Casp1 (PMID 27689324)

L 709049 results in decreased activity of protein:
- Casp1 (PMID 31070765)

Interactions in context:
- L 709049 inhibits the reaction [Rotenone results in increased cleavage of CASP1 protein] (PMID 26086368)
- L 709049 inhibits the reaction [Toluene 2,4-Diisocyanate results in increased expression of CASP1 protein] (PMID 31070765)
- L 709049 inhibits the reaction [Toluene 2,4-Diisocyanate results in increased expression of IL18 protein] (PMID 31070765)
- L 709049 inhibits the reaction [Toluene 2,4-Diisocyanate results in increased expression of IL1B protein] (PMID 31070765)
- L 709049 inhibits the reaction [Homocysteine results in decreased expression of NFE2L2 protein] (PMID 22964297)
- L 709049 inhibits the reaction [Rotenone results in increased expression of NLRP3 protein] (PMID 26086368)
- L 709049 analog inhibits the reaction [Palmitic Acid results in decreased expression of TJP1 protein] (PMID 27689324)
- L 709049 analog inhibits the reaction [Palmitic Acid results in decreased expression of TJP2 protein] (PMID 27689324)

Effects on cell and tissue processes:
- [L 709049 results in decreased activity of CASP1 protein] inhibits the reaction [[S-Nitroso-N-Acetylpenicillamine results in increased abundance of Nitric Oxide] which results in increased apoptotic DNA fragmentation], in Thymocytes, Cells, Cultured (PMID 10903723)
- [L 709049 results in decreased activity of CASP1 protein] inhibits the reaction [[S-Nitroso-N-Acetylpenicillamine results in increased abundance of Nitric Oxide] which results in increased apoptotic process], in Thymocytes, Cells, Cultured (PMID 10903723)
- L 709049 inhibits the reaction [Toluene 2,4-Diisocyanate results in increased positive regulation of cytokine production involved in inflammatory response], in Lung (PMID 31070765)
- L 709049 inhibits the reaction [Toluene 2,4-Diisocyanate results in increased positive regulation of T-helper 2 cell cytokine production], in Lung, Th2 Cells (PMID 31070765)
- L 709049 analog inhibits the reaction [Palmitic Acid results in increased positive regulation of vascular permeability], in Microvessels, Endothelial Cells, Cells, Cultured (PMID 27689324)
